Organism: Mus musculus
Assembly: Heterotetramer

Components:
1. the complex Laminin-211 complex (CPX-3009), 1 copy
2. Nid1 (Nidogen-1, UniProt P10493), 1 copy

All protein subunits: Lama2, Lamb1, Lamc1, Nid1
PDB structures: 1NPE
Evidence: biological system reconstruction evidence based on inference from background scientific knowledge used in manual assertion (ECO:0005547)
References: PMID 25387007, PMID 7556571, PMID 24727304, PMID 1350783, PMID 3109910

Complex: Laminin211-nidogen complex
Complex Portal accession: CPX-1284
Also called: Laminin-entactin complex; Laminin211-nidogen1 complex; Laminin-nidogen complex

An extracellular matrix complex responsible for basement membrane stabilization and cell-matrix adhesion. Crosslinking of the nidogen subunit from one complex to a laminin arm of a second by tissue transglutaminases forms large assemblies. Facilitates cell adhesion by binding collagens (e.g. collagen type I, CPX-2956 or collagen type IV, CPX-2959) and integrins (e.g. alpha3beta1, CPX-3117 or alphavbeta3, CPX-3035). May modify type I collagen scaffolds and thereby enhance myotube formation.

Properties: Nidogen binds laminin epidermal-growth-factor-like (LE) modules via its six-bladed beta-propeller domain. Laminin-gamma1 Asn-835 is crucial for this interaction. The complex binds cell membrane proteins (e.g. integrins) via the nidogen subunit and the long arm of the laminin complex.

Gene Ontology: regulation of basement membrane organization (GO:0110011); calcium ion binding (GO:0005509); protein complex involved in cell-matrix adhesion (GO:0098637); basement membrane (GO:0005604); positive regulation of muscle cell differentiation (GO:0051149); positive regulation of cell adhesion (GO:0045785); positive regulation of integrin-mediated signaling pathway (GO:2001046); collagen binding (GO:0005518); integrin binding (GO:0005178); extracellular matrix structural constituent (GO:0005201)